dTDP-3,4-dioxo-2,6-dideoxy-L-glucose
KEGG compound C17139

[Properties]
- Formula: C16H22N2O14P2
- Exact mass: 528.0546
- Mol weight: 528.2984

[Reactions]
- dTDP-2,6-dideoxy-L-glycero-hex-2-enos-4-ulose <=> dTDP-3,4-dioxo-2,6-dideoxy-L-glucose (R08591)

[Cross-references]
- PubChem: 96023592
- ChEBI: 80943
- NIKKAJI: J2.777.831C
